Cholesterol, Dietary
Rattus, Comparative Toxicogenomics Database, MeSH D002791

Cholesterol, Dietary results in increased expression of:
- CYP7A1 (PMID 14684380)
